# Stim1 (stromal interaction molecule 1)

Organism: Mus musculus
Source: PhosphoSitePlus regulatory sites

Modified sites with a known effect (3):
- S575 phosphorylation: LVEKLPDsPALAKKT | function: molecular association, regulation; protein conformation | protein binding: ORAI1 (induced); EB1 (induced) | note: calcium mobilization and EB1-dependent STIM1 multimerization ; regulate store operated calcium entry (SOCE) | PMID 20736304; 23687376
- S608 phosphorylation: PSVPPGGsPLLDSSH | function: molecular association, regulation; protein conformation | protein binding: ORAI1 (induced); EB1 (induced) | note: calcium mobilization and EB1-dependent STIM1 multimerization ; regulate store operated calcium entry (SOCE) | PMID 20736304; 23687376
- S621 phosphorylation: SHSLSPSsPDPDTPS | function: molecular association, regulation; protein conformation | protein binding: ORAI1 (induced); EB1 (induced) | note: calcium mobilization and EB1-dependent STIM1 multimerization ; regulate store operated calcium entry (SOCE) | PMID 20736304; 23687376

Protein type: Calcium-binding; Endoplasmic reticulum; Membrane protein, integral
UniProt: P70302
